Pathway: chorismate biosynthesis
Organism: Akkermansia muciniphila (strain ATCC BAA-835 / DSM 22959 / JCM 33894 / BCRC 81048 / CCUG 64013 / CIP 107961 / Muc)

Class: Metabolic intermediate biosynthesis

Sub-pathway: chorismate from D-erythrose 4-phosphate and phosphoenolpyruvate
Step 6 of 7: 3-phosphoshikimate 1-carboxyvinyltransferase, gene aroA (Amuc_1894), UniProt B2UN97, EC 2.5.1.19
  3-phosphoshikimate + phosphoenolpyruvate => 5-O-(1-carboxyvinyl)-3-phosphoshikimate + phosphate [RHEA:21256]
  Location: Cytoplasm
  Evidence for the pathway: by sequence model
Step 7 of 7: Chorismate synthase, gene aroC (Amuc_1897), UniProt B2UNJ5, EC 4.2.3.5
  5-O-(1-carboxyvinyl)-3-phosphoshikimate = chorismate + phosphate [RHEA:21020]
  Cofactors: FMNH2
  Evidence for the pathway: by sequence model
